Altered, Chromosome number (polyploid) zygote
Key event 536, AOP-Wiki

Level of organisation: Cellular
Cell type: animal zygote
Component: process abnormal chromosome number (MP:0004023), action increased

Part of:
- Xenobiotic Inhibition of Dopamine-beta-Hydroxylase and subsequent reduced fecundity (AOP 73, as key event)
- Alpha-noradrenergic antagonism leads to reduced fecundity via delayed ovulation (AOP 126, as key event)